RHEA:60480: 2 UTP = c-di-UMP + 2 diphosphate

Left side:
- 2 x UTP [UTP(4−)]: CHEBI:46398; formula C9H11N2O15P3, charge -4; SMILES O=c1ccn([C@@H]2O[C@H](COP(=O)([O-])OP(=O)([O-])OP(=O)([O-])[O-])[C@@H](O)[C@H]2O)c(=O)[nH]1
Right side:
- c-di-UMP [cyclic di-UMP(2−)]: CHEBI:143807; formula C18H20N4O16P2, charge -2; SMILES O=c1ccn([C@@H]2O[C@@H]3COP(=O)([O-])O[C@H]4[C@@H](O)[C@H](n5ccc(=O)[nH]c5=O)O[C@@H]4COP(=O)([O-])O[C@H]3[C@H]2O)c(=O)[nH]1
- 2 x diphosphate [diphosphate(3−)]: CHEBI:33019; formula HO7P2, charge -3; SMILES O=P([O-])([O-])OP(=O)([O-])O
Reaction SMILES (left to right): O=C1C=CN([C@@H]2O[C@H](COP(=O)([O-])OP(=O)([O-])OP(=O)([O-])[O-])[C@@H](O)[C@H]2O)C(=O)N1.O=C1C=CN([C@@H]2O[C@H](COP(=O)([O-])OP(=O)([O-])OP(=O)([O-])[O-])[C@@H](O)[C@H]2O)C(=O)N1>>O=C1C=CN([C@@H]2O[C@@H]3COP(=O)([O-])O[C@H]4[C@@H](O)[C@H](N5C=CC(=O)NC5=O)O[C@@H]4COP(=O)([O-])O[C@H]3[C@H]2O)C(=O)N1.O=P([O-])([O-])OP(=O)([O-])O.O=P([O-])([O-])OP(=O)([O-])O
Status: approved, chemically balanced.

Enzymes curated in Swiss-Prot (3 proteins, 3 organisms):
- Legionella pneumophila: cdnE02, Cyclic dipyrimidine nucleotide synthase CdnE (P0DSP3; physiological direction left-to-right; experimental; PMID:30787435)
- Yersinia aleksiciae: cdnE, Cyclic dinucleotide synthase CdnE (P0DXA5; physiological direction left-to-right; experimental; PMID:34784509)
- Cecembia lonarensis (strain CCUG 58316 / KCTC 22772 / LW9): cdnE, Cyclic dipyrimidine nucleotide synthase CdnE (K1KYT0; by similarity)

Literature: PMID:30787435
